EC 2.7.7.64: UTP-monosaccharide-1-phosphate uridylyltransferase (BRENDA) (part 2 of 3)

kcat:
- 0.003 s-1 for UTP (pH 8.0, 37°C); Populus deltoides [Kim 2013]
- 0.008 s-1 for D-glucose 1-phosphate (pH 8.0, 37°C); Populus deltoides [Kim 2013]
- 0.085 s-1 for TTP (co-substrate: glucose 1-phosphate, pH 7.6, 37°C); Trypanosoma cruzi [Yang 2010]
- 0.12 s-1 for D-glucose 1-phosphate (co-substrate: TTP, pH 7.6, 37°C); Trypanosoma cruzi [Yang 2010]
- 0.2 s-1 for N-acetylglucosamine 1-phosphate (pH 8.0, 73°C); Thermus caldophilus [Kim 1999]
- 0.4 s-1 for UTP (pH 8.0, 73°C); Thermus caldophilus [Kim 1999]
- 108 s-1 for UTP (pH 7, 35°C); Arabidopsis thaliana [Kotake 2007]
- 122 s-1 for D-glucose 1-phosphate (pH 7, 35°C); Arabidopsis thaliana [Kotake 2007]
- 13 s-1 for UDP-alpha-D-galacturonate (reverse reaction, pH 7.8, 25°C); Leishmania major [Damerow 2010]
- 13 s-1 for UDP-D-galacturonate (reverse reaction, pH 7.8, 25°C); Leishmania major [Damerow 2010]
- 133 s-1 for D-galactose 1-phosphate (pH 7, 35°C); Arabidopsis thaliana [Kotake 2007]
- 133 s-1 for UDP-glucose (pH 7, 35°C); Arabidopsis thaliana [Kotake 2007]
- 138 s-1 for diphosphate (pH 7, 35°C); Arabidopsis thaliana [Kotake 2007]
- 138 s-1 for L-arabinose 1-phosphate (pH 7, 35°C); Arabidopsis thaliana [Kotake 2007]
- 15 s-1 for diphosphate (reverse reaction, UDP-alpha-D-galacturonate, pH 7.8, 25°C); Leishmania major [Damerow 2010]
- 15 s-1 for diphosphate (reverse reaction, co-substrate: UDP-D-galacturonate, pH 7.8, 25°C); Leishmania major [Damerow 2010]
- 154 s-1 for UDP-D-galactose (reverse reaction, pH 7.8, 25°C); Leishmania major [Damerow 2010]
- 154 s-1 for UDP-galactose (reverse reaction, pH 7.8, 25°C); Leishmania major [Damerow 2010]
- 17.33 s-1 for alpha-D-galactose 1-phosphate (mutant F383Rd-type enzyme, pH and temperature not specified in the publication); Leishmania major [Prakash 2019]
- 174 s-1 for diphosphate (reverse reaction, UDP-galactose, pH 7.8, 25°C); Leishmania major [Damerow 2010]
- 174 s-1 for diphosphate (reverse reaction, co-substrate: UDP-D-galactose, pH 7.8, 25°C); Leishmania major [Damerow 2010]
- 180 s-1 for UDP-D-glucose (reverse reaction, pH 7.8, 25°C); Leishmania major [Damerow 2010]
- 180 s-1 for UDP-glucose (reverse reaction, pH 7.8, 25°C); Leishmania major [Damerow 2010]
- 185 s-1 for diphosphate (reverse reaction, UDP-glucose, pH 7.8, 25°C); Leishmania major [Damerow 2010]
- 185 s-1 for diphosphate (reverse reaction, co-substrate: UDP-D-glucose, pH 7.8, 25°C); Leishmania major [Damerow 2010]
- 191 s-1 for D-glucose 1-phosphate (forward reaction, pH 7.8, 25°C); Leishmania major [Damerow 2010]
- 201 s-1 for UTP (forward reaction, D-galactose 1-phosphate, pH 7.8, 25°C); Leishmania major [Damerow 2010]
- 201 s-1 for UTP (forward reaction, co-substrate: D-galactose 1-phosphate, pH 7.8, 25°C); Leishmania major [Damerow 2010]
- 209 s-1 for UTP (forward reaction, D-glucose 1-phosphate, pH 7.8, 25°C); Leishmania major [Damerow 2010]
- 209 s-1 for UTP (forward reaction, co-substrate: D-glucose 1-phosphate, pH 7.8, 25°C); Leishmania major [Damerow 2010]
- 216.45 s-1 for alpha-D-galactose 1-phosphate (wild-type enzyme, pH and temperature not specified in the publication); Leishmania major [Prakash 2019]
- 219 s-1 for D-galactose 1-phosphate (forward reaction, pH 7.8, 25°C); Leishmania major [Damerow 2010]
- 219 s-1 for dUTP (pH not specified in the publication, temperature not specified in the publication); Arabidopsis thaliana [Liu 2013]
- 25.58 s-1 for alpha-D-galactose 1-phosphate (mutant V330W/F383R, pH and temperature not specified in the publication); Leishmania major [Prakash 2019]
- 26 s-1 for D-glucose 1-phosphate (co-substrate: UTP, pH 7.6, 37°C); Trypanosoma cruzi [Yang 2010]
- 27 s-1 for dTTP (pH not specified in the publication, temperature not specified in the publication); Arabidopsis thaliana [Liu 2013]
- 319.32 s-1 for alpha-D-galactose 1-phosphate (mutant V330W, pH and temperature not specified in the publication); Leishmania major [Prakash 2019]
- 348 s-1 for UTP (pH not specified in the publication, temperature not specified in the publication); Arabidopsis thaliana [Liu 2013]
- 35.2 s-1 for D-galactose 1-phosphate (co-substrate: UTP, pH 7.6, 37°C); Trypanosoma cruzi [Yang 2010]
- 51 s-1 for D-xylose 1-phosphate (pH 7, 35°C); Arabidopsis thaliana [Kotake 2007]
- 67 s-1 for D-glucuronic acid 1-phosphate (pH 7, 35°C); Arabidopsis thaliana [Kotake 2007]
- 72 s-1 for UDP-beta-L-arabinopyranose (reverse reaction, pH 7.8, 25°C); Leishmania major [Damerow 2010]
- 72 s-1 for UDP-L-arabinopyranose (reverse reaction, pH 7.8, 25°C); Leishmania major [Damerow 2010]
- 8.6 s-1 for D-xylose 1-phosphate (co-substrate: UTP, pH 7.6, 37°C); Trypanosoma cruzi [Yang 2010]
- 81 s-1 for diphosphate (reverse reaction, UDP-beta-L-arabinopyranose, pH 7.8, 25°C); Leishmania major [Damerow 2010]
- 81 s-1 for diphosphate (reverse reaction, co-substrate: UDP-L-arabinopyranose, pH 7.8, 25°C); Leishmania major [Damerow 2010]
- 90.25 s-1 for alpha-D-galactose 1-phosphate (mutant F199W, pH and temperature not specified in the publication); Leishmania major [Prakash 2019]
- for D-galactose 1-phosphate (Kcat/KM: 490000 1/M/sec, pH 7, 35°C); Arabidopsis thaliana [Kotake 2007]
- for D-glucose 1-phosphate (Kcat/KM: 530000 1/M/sec, pH 7, 35°C); Arabidopsis thaliana [Kotake 2007]
- for D-glucuronic acid 1-phosphate (Kcat/KM: 710000 1/M/sec, pH 7, 35°C); Arabidopsis thaliana [Kotake 2007]
- for D-xylose 1-phosphate (Kcat/KM: 51000 1/M/sec, pH 7, 35°C); Arabidopsis thaliana [Kotake 2007]
- for diphosphate (Kcat/KM: 860000 1/M/sec, pH 7, 35°C); Arabidopsis thaliana [Kotake 2007]
- for L-arabinose 1-phosphate (Kcat/KM: 92000 1/M/sec, pH 7, 35°C); Arabidopsis thaliana [Kotake 2007]
- for UDP-glucose (Kcat/KM: 480000 1/M/sec, pH 7, 35°C); Arabidopsis thaliana [Kotake 2007]
- for UTP (Kcat/KM: 1400000 1/M/sec, pH 7, 35°C); Arabidopsis thaliana [Kotake 2007]

kcat/KM:
- 0.0015 mM-1 s-1 for UTP (pH 8.0, 37°C); Populus deltoides [Kim 2013]
- 0.0054 mM-1 s-1 for D-glucose 1-phosphate (pH 8.0, 37°C); Populus deltoides [Kim 2013]
- 0.0334 mM-1 s-1 for TTP (co-substrate: glucose 1-phosphate, pH 7.6, 37°C); Trypanosoma cruzi [Yang 2010]
- 0.068 mM-1 s-1 for D-glucose 1-phosphate (co-substrate: TTP, pH 7.6, 37°C); Trypanosoma cruzi [Yang 2010]
- 1060 mM-1 s-1 for UDP-D-glucose (reverse reaction, pH 7.8, 25°C); Leishmania major [Damerow 2010]
- 1070 mM-1 s-1 for UDP-D-galactose (reverse reaction, pH 7.8, 25°C); Leishmania major [Damerow 2010]
- 114 mM-1 s-1 for D-glucose 1-phosphate (forward reaction, pH 7.8, 25°C); Leishmania major [Damerow 2010]
- 1150 mM-1 s-1 for UDP-glucose (reverse reaction, pH 7.6, 37°C); Trypanosoma cruzi [Yang 2010]
- 121 mM-1 s-1 for UTP (pH not specified in the publication, temperature not specified in the publication); Arabidopsis thaliana [Liu 2013]
- 150 mM-1 s-1 for D-glucose 1-phosphate (co-substrate: UTP, pH 7.6, 37°C); Trypanosoma cruzi [Yang 2010]
- 150 mM-1 s-1 for D-glucose 1-phosphate (forward reaction, pH 7.6, 37°C); Trypanosoma cruzi [Yang 2010]
- 16.7 mM-1 s-1 for UDP-D-galacturonate (reverse reaction, pH 7.8, 25°C); Leishmania major [Damerow 2010]
- 1830 mM-1 s-1 for UTP (forward reaction, co-substrate: D-glucose 1-phosphate, pH 7.8, 25°C); Leishmania major [Damerow 2010]
- 198 mM-1 s-1 for UDP-L-arabinopyranose (reverse reaction, pH 7.8, 25°C); Leishmania major [Damerow 2010]
- 20.8 mM-1 s-1 for diphosphate (reverse reaction, co-substrate: UDP-D-galacturonate, pH 7.8, 25°C); Leishmania major [Damerow 2010]
- 2090 mM-1 s-1 for UTP (forward reaction, co-substrate: D-galactose 1-phosphate, pH 7.8, 25°C); Leishmania major [Damerow 2010]
- 220 mM-1 s-1 for diphosphate (reverse reaction, pH 7.6, 37°C); Trypanosoma cruzi [Yang 2010]
- 254.44 mM-1 s-1 for alpha-D-galactose 1-phosphate (mutant V330W, pH and temperature not specified in the publication); Leishmania major [Prakash 2019]
- 259 mM-1 s-1 for D-galactose 1-phosphate (forward reaction, pH 7.8, 25°C); Leishmania major [Damerow 2010]
- 3.3 mM-1 s-1 for dTTP (pH not specified in the publication, temperature not specified in the publication); Arabidopsis thaliana [Liu 2013]
- 34 mM-1 s-1 for D-xylose 1-phosphate (co-substrate: UTP, pH 7.6, 37°C); Trypanosoma cruzi [Yang 2010]
- 40 mM-1 s-1 for D-galactose 1-phosphate (co-substrate: UTP, pH 7.6, 37°C); Trypanosoma cruzi [Yang 2010]
- 409.17 mM-1 s-1 for alpha-D-galactose 1-phosphate (wild-type enzyme, pH and temperature not specified in the publication); Leishmania major [Prakash 2019]
- 47.61 mM-1 s-1 for alpha-D-galactose 1-phosphate (mutant F383Rd-type enzyme, pH and temperature not specified in the publication); Leishmania major [Prakash 2019]
- 492 mM-1 s-1 for diphosphate (reverse reaction, co-substrate: UDP-D-glucose, pH 7.8, 25°C); Leishmania major [Damerow 2010]
- 580 mM-1 s-1 for diphosphate (reverse reaction, co-substrate: UDP-D-galactose, pH 7.8, 25°C); Leishmania major [Damerow 2010]
- 59 mM-1 s-1 for dUTP (pH not specified in the publication, temperature not specified in the publication); Arabidopsis thaliana [Liu 2013]
- 81.2 mM-1 s-1 for diphosphate (reverse reaction, co-substrate: UDP-L-arabinopyranose, pH 7.8, 25°C); Leishmania major [Damerow 2010]
- 89.62 mM-1 s-1 for alpha-D-galactose 1-phosphate (mutant F199W, pH and temperature not specified in the publication); Leishmania major [Prakash 2019]
- 92.51 mM-1 s-1 for alpha-D-galactose 1-phosphate (mutant V330W/F383R, pH and temperature not specified in the publication); Leishmania major [Prakash 2019]
- 920 mM-1 s-1 for UTP (forward reaction, pH 7.6, 37°C); Trypanosoma cruzi [Yang 2010]

Specific activity:
- 143-255% UDP-L-arabinose synthesising activity in extracts from transgenic plants (aerial parts) compared to wild-type plant; Arabidopsis thaliana [Kotake 2007]
- 25% of wild-type UDP-L-arabinose synthesising activity in plant extracts (aerial parts) upon repression of AtUSP gene expression; Arabidopsis thaliana [Kotake 2007]
- no activity detectable for substrates L-fucose 1-phosphate and mannose 1-phosphate; Arabidopsis thaliana [Kotake 2007]
- relative activity, D-galactose 1-phosphate, 100%, forward reaction, + UTP, pH 7.8, 25°C; Leishmania major [Damerow 2010]
- relative activity, D-glucose 1-phosphate, 88%, forward reaction, + UTP, pH 7.8, 25°C; Leishmania major [Damerow 2010]
- relative activity, D-xylopyranose 1-phosphate, 12%, forward reaction, + UTP, pH 7.8, 25°C; Leishmania major [Damerow 2010]
- relative activity, UDP-alpha-D-galacturonate, 7.1%, reverse reaction, + diphosphate, pH 7.8, 25°C; Leishmania major [Damerow 2010]
- relative activity, UDP-beta-L-arabinopyranose, 33%, reverse reaction, + diphosphate, pH 7.8, 25°C; Leishmania major [Damerow 2010]
- relative activity, UDP-galactose, 83%, reverse reaction, + diphosphate, pH 7.8, 25°C; Leishmania major [Damerow 2010]
- relative activity, UDP-glucose, 100%, reverse reaction, + diphosphate, pH 7.8, 25°C; Leishmania major [Damerow 2010]
- relative activity, alpha-D-galacturonate 1-phosphate, 1.6%, forward reaction, + UTP, pH 7.8, 25°C; Leishmania major [Damerow 2010]
- 1.2 µmol/min/mg (+/-0.08 micromol/min/mg, N-acetylglucosamine 1-phosphate); Arabidopsis thaliana [Kotake 2007]
- 22.8 µmol/min/mg (+/-1.1 micromol/min/mg, D-xylose 1-phosphate); Arabidopsis thaliana [Kotake 2007]
- 223 µmol/min/mg (with UDP-glucose as a substrate); Cucumis melo [Dai 2006]
- 233 µmol/min/mg (with alpha-D-galactose 1-phosphate as a substrate); Cucumis melo [Dai 2006]
- 30 µmol/min/mg (UDP-L-arabinose pyrophosphorylase, pH 7.0, 35°C); Pisum sativum [Kotake 2004]
- 410 µmol/min/mg (with alpha-D-glucose 1-phosphate as a substrate); Cucumis melo [Dai 2006]
- 44.5 µmol/min/mg (+/-0.9 micromol/min/mg, L-arabinose 1-phosphate); Arabidopsis thaliana [Kotake 2007]
- 51.4 µmol/min/mg (+/-3.6 micromol/min/mg, D-glucuronic acid 1-phosphate); Arabidopsis thaliana [Kotake 2007]
- 63.9 µmol/min/mg; Pisum sativum [Kotake 2004]
- 63.9 µmol/min/mg (UDP-D-glucose pyrophosphorylase, pH 7.0, 35°C); Pisum sativum [Kotake 2004]
- 678 µmol/min/mg (with UDP-galactose as a substrate); Cucumis melo [Dai 2006]
- 84.3 µmol/min/mg (+/-2.4 micromol/min/mg, D-glucose 1-phosphate); Arabidopsis thaliana [Kotake 2007]
- 86.9 µmol/min/mg (+/-2.4 micromol/min/mg, D-galactose 1-phosphate); Arabidopsis thaliana [Kotake 2007]
- 95 µmol/min/mg (recombinant UDP-glucose pyrophosphorylase, pH 7.0, 35°C); Pisum sativum [Kotake 2004]

Function:
- active site conformations of apoenzyme and ligand-bound enzyme, substrate binding structures, structure-function analysis, modeling, overview; Leishmania major [Dickmanns 2011]
- evolution (phylogenetic analysis); Trypanosoma cruzi [Yang 2010]
- malfunction (A knock-out of the USP gene results in non-fertile pollen. Mutant plants show an arabinose reduction in the cell wall, and accumulate mainly two sugars, arabinose and xylose, in the cytoplasm); Arabidopsis thaliana [Geserick 2013a]
- malfunction (inactivation of the two parasite diphosphorylases UGP and USP, results in parasite death); Leishmania major [Prakash 2019]
- metabolism (Leishmania parasites possess a UDP-sugar pyrophosphorylase (USP), which has broad substrate specificity and is involved in monosaccharide salvage); Leishmania major [Prakash 2019]
- metabolism (UDP-sugar pyrophosphorylases are involved in the plant salvage pathways); Hordeum vulgare subsp. vulgare [Wahl 2017]
- metabolism (the enzyme, likely involved in monosaccharide salvage, preferentially generates UDP-glucose and UDP-galactose, but it may also activate other hexose- or pentose-1-phosphates such as galacturonic acid-1-phosphate or arabinose-1-phosphate); Leishmania major [Dickmanns 2011]
- physiological function (Leishmania parasites express a UDP-sugar pyrophosphorylase (USP) responsible for monosaccharides salvage that is able to generate both UDP-Gal and UDP-Glc. In vitro, Leishmania USP preferentially uses UTP as a nucleotide donor, and can activate a variety of sugar-1-phosphates. The enzyme is most active with galactose 1-phosphate and glucose 1-phosphate, with a slight preference for the former, but it cannot activate N-acetylated sugars. UDP-sugar-producing diphosphorylases catalyze reversible reactions, require magnesium for catalysis, and act through an ordered sequential Bi-Bi reaction mechanism. In the forward reaction, UTP binds before the sugar 1-phosphate, and after catalysis, inorganic diphosphate is released before the UDP-sugar); Leishmania major [Prakash 2019]
- physiological function (USP is able to complement the growth defect of Escherichia coli galU mutant strain DEV6. This specific bacterial strain is unable to grow on agar-containing galactose as the only carbohydrate source due to a mutation in UDP-glucose pyrophosphorylase); Leishmania major [Damerow 2010]
- physiological function (enzyme is able to complement an Escherichia coli GalU mutant); Populus deltoides [Kim 2013]
- physiological function (gene silencing of USP by miRNA causes a concomitant reduction of USP and of glucuronokinase activity presumably to prevent the accumulation of sugar-1-phosphates interfering with normal metabolism and depleting the phosphate pool of the cell); Arabidopsis thaliana [Geserick 2013b]
- physiological function (the parasite enzyme with such broad substrate specificities suggests an alternative pathway that might play an essential role for nucleotide-sugar biosynthesis and for the regulation of the NDP-sugar pool in the parasite); Trypanosoma cruzi [Yang 2010]

Localisation:
- cytosol (USP1 and USP2, differential centrifugation and Western blot); Arabidopsis thaliana [Gronwald 2008]
- microsome (USP1, differential centrifugation and Western blot); Arabidopsis thaliana [Gronwald 2008]

Source tissue:
- aerial part (enzyme assay on homogenate of transgenic plants); Arabidopsis thaliana [Kotake 2007]
- cauline leaf (AtUSP mRNA-specific qRT-PCR); Arabidopsis thaliana [Kotake 2007]
- cotyledon (AtUSP mRNA-specific qRT-PCR, strong expression in vascular tissue (promoter: beta-glucuronidase assay)); Arabidopsis thaliana [Kotake 2007]
- embryo; Glycine max [Litterer 2006]
- floret; Arabidopsis thaliana [Gronwald 2008]
- flower (relatively high levels in most cell types (AtUSP mRNA-specific qRT-PCR)); Arabidopsis thaliana [Kotake 2007]
- fruit; Cucumis melo [Dai 2006]
- inflorescence stem; Arabidopsis thaliana [Gronwald 2008]
- inflorescence stem (AtUSP mRNA-specific qRT-PCR); Arabidopsis thaliana [Kotake 2007]
- leaf (young leaves (AtUSP mRNA-specific qRT-PCR), strong expression in vascular tissue (promoter: beta-glucuronidase assay)); Arabidopsis thaliana [Kotake 2007]
- ovary; Cucumis melo [Dai 2006]
- pollen (AtUSP mRNA-specific qRT-PCR, strong expression in vascular tissue (promoter: beta-glucuronidase assay), essential for pollen development since loss-of-function mutation in enzyme causes male infertility); Arabidopsis thaliana [Kotake 2007]
- pollen (the enzyme is essential for development of viable pollen); Arabidopsis thaliana [Schnurr 2006]
- root; Arabidopsis thaliana [Siddique 2009]
- root (strong expression in growing region (promoter: beta-glucuronidase assay), young roots (AtUSP mRNA-specific qRT-PCR)); Arabidopsis thaliana [Kotake 2007]
- rosette (33-days-old); Arabidopsis thaliana [Gronwald 2008]
- rosette leaf (AtUSP mRNA-specific qRT-PCR); Arabidopsis thaliana [Kotake 2007]
- seedling; Arabidopsis thaliana [Siddique 2009]
- seedling (young seedlings, expression in most cell types (AtUSP mRNA-specific qRT-PCR)); Arabidopsis thaliana [Kotake 2007]
- silique; Arabidopsis thaliana [Gronwald 2008]
- sprout; Pisum sativum [Kotake 2004]

Variants:
- UDP-sugar pyrophosphorylase from Hordeum vulgare, with favorable biochemical properties like broad pH and temperature tolerances as well as a broad substrate spectrum and high synthesis stability, is used for efficient synthesis of nucleotide sugars under conditions optimized by high-through-put multiplexed capillary electrophoresis analysis in combination with a galactokinase UDP-alpha-D-galactose (UDP-Gal). Assay optimization, overview; Hordeum vulgare subsp. vulgare [Wahl 2017]
- functional UDP-sugar diphosphorylase from Arabidopsis thaliana, constitutively expressed in Pichia pastoris and secreted into the extracellular medium, is used for synthesis of UDP-alpha-D-glucuronate, purification of the UDP-sugar from medium by anion exchange chromatography. Purification and assay methods optimization, overview. The fermentation of Pichia pastoris strain SMD1168H-C-AtUSP is performed at 30°C and pH 7.0 throughout the procedure, 20% glucose is supplemented at a rate of 9 ml/h, and DO is maintained at over 20%. After 60 h, the cell wet weight stabilizes (a wet weight of 276.7 g/l is obtained at 96 h). The crude enzyme activity increases up to 84 h, then it is stabilized, with activity 1601 U/ml. Thus, USP activity increases in 5-l fermenter compared with that in shaken flasks. The optimal temperature is around 35°C, lower than the optimal temperature of enzymatic reaction by purified AtUSP (45°C), while the optimal pH value and metal ion conditions are close to those of the purified enzyme system; Arabidopsis thaliana [Zang 2019]
- F383R (site-directed mutagenesis, the mutant shows 88% reduction of catalytic efficiency compared to the wild-type enzyme enzyme with substrate alpha-D-galactose 1-phosphate); Leishmania major [Prakash 2019]
- V199W (site-directed mutagenesis, the mutant shows 78% reduction of catalytic efficiency compared to the wild-type enzyme with substrate alpha-D-galactose 1-phosphate); Leishmania major [Prakash 2019]
- V330W (site-directed mutagenesis, the mutant shows 38% reduction of catalytic efficiency compared to the wild-type enzyme enzyme with substrate alpha-D-galactose 1-phosphate); Leishmania major [Prakash 2019]
- V330W/F383R (site-directed mutagenesis, the mutant shows 77% reduction of catalytic efficiency compared to the wild-type enzyme enzyme with substrate alpha-D-galactose 1-phosphate); Leishmania major [Prakash 2019]

Subunits:
- overall structure of the enzyme, structure-function analysis, overview; Leishmania major [Dickmanns 2011]
- real-time NMR analysis of TcSloppy, overview; Trypanosoma cruzi [Yang 2010]
- x * 66040, calculated from sequence; Pisum sativum [Kotake 2004]
- x * 67000, SDS-PAGE; Pisum sativum [Kotake 2004]
- x * 67000, recombinant His-tagged enzyme, SDS-PAGE; Trypanosoma cruzi [Yang 2010]
- x * 68700, about, sequence calculation; Hordeum vulgare subsp. vulgare [Wahl 2017]
- x * 77500, SDS-PAGE, recombinant protein with GHST-tag; Populus deltoides [Kim 2013]
- monomer; Leishmania major [Damerow 2010]
- monomer (1 * 41000, SDS-PAGE); Thermus caldophilus [Kim 1999]
- monomer (1 * 49300, calculated, 1 * 50000, SDS-PAGE); Giardia intestinalis [Ebrecht 2015]

Molecular weight:
- 41000 Da (1 * 41000, SDS-PAGE); Thermus caldophilus [Kim 1999]
- 45000 Da (gel filtration); Thermus caldophilus [Kim 1999]
- 49300 Da; Giardia intestinalis [Ebrecht 2015]
- 50000 Da (gel filtration); Giardia intestinalis [Ebrecht 2015]
- 66000 Da (USP-His6, determined by SDS-PAGE and Western blot analysis); Leishmania major [Damerow 2010]
- 66000 Da (isoform USP2, Western blot on crude plant extracts); Arabidopsis thaliana [Gronwald 2008]
- 66040 Da (x * 66040, calculated from sequence); Pisum sativum [Kotake 2004]
- 67000 Da (SDS-PAGE); Trypanosoma cruzi [Yang 2010]
- 67000 Da (x * 67000, SDS-PAGE); Pisum sativum [Kotake 2004]
- 67000 Da (x * 67000, recombinant His-tagged enzyme, SDS-PAGE); Trypanosoma cruzi [Yang 2010]
- 67850 Da (deduced from amino acid sequence); Arabidopsis thaliana [Kotake 2007]
- 68000 Da (SDS-PAGE); Cucumis melo [Dai 2006]
- 69000 Da (predicted from cDNA); Leishmania major [Damerow 2010]
- 69700 Da (USP-His6, apparent molecular mass determind by gel filtration and standard kurve); Leishmania major [Damerow 2010]
- 70000 Da (isoform USP1, Western blot on crude plant extracts); Arabidopsis thaliana [Gronwald 2008]
- 70000 Da (purified recombinant enzyme, SDS-PAGE); Arabidopsis thaliana [Kotake 2007]
- 70400 Da (theoretical); Leishmania major [Damerow 2010]
- 77500 Da; Populus deltoides [Kim 2013]

pH optimum:
- 6; Pisum sativum [Ohashi 2006]
- 6 (maximum activity in phosphate buffer); Trypanosoma cruzi [Yang 2010]
- 6.5-7.5; Pisum sativum [Kotake 2004]
- 6.5-8; Trypanosoma cruzi [Yang 2010]
- 6.9 (in presence of Mg2+); Thermus caldophilus [Kim 1999]
- 7 (UDP-glucose-synthesising activity); Arabidopsis thaliana [Kotake 2007]
- 7 (pH 6.5-7.5, formation of UDP-glucose); Pisum sativum [Kotake 2004]
- 7.5; Hordeum vulgare subsp. vulgare [Wahl 2017]
- 7.5-8.5; Arabidopsis thaliana [Zang 2019]
- 7.6 (assay at); Trypanosoma cruzi [Yang 2010]
- 7.8 (activity assay); Leishmania major [Damerow 2010]
- 7.8 (assay at); Leishmania major [Damerow 2010]
- 8 (assay at); Leishmania major [Prakash 2019]

pH range:
- 5-9 (pH 5.0: about 75% of maximal activity, pH 9.0: about 50% of maximal activity); Pisum sativum [Ohashi 2006]
- 5.5-8 (pH 5.5: about 90% of maximal activity, pH 8.0: about 75% of maximal activity); Thermus caldophilus [Kim 1999]
- 6-8 (60% of maximum UDP-glucose-synthesising activity); Arabidopsis thaliana [Kotake 2007]
- 6.5-8 (highly active between); Trypanosoma cruzi [Yang 2010]
- 7-9.5 (50% of maximal activity within this range); Hordeum vulgare subsp. vulgare [Wahl 2017]
- 7.5-7.8 (maximum activity in Tris buffer); Trypanosoma cruzi [Yang 2010]

Temperature optimum:
- 25 °C (activity assay); Leishmania major [Damerow 2010]
- 25 °C (assay at); Leishmania major [Damerow 2010, Prakash 2019]
- 30-42 °C; Trypanosoma cruzi [Yang 2010]
- 35 °C (crude recombinant enzyme); Arabidopsis thaliana [Zang 2019]
- 37 °C (assay at); Trypanosoma cruzi [Yang 2010]
- 45 °C; Pisum sativum, Hordeum vulgare subsp. vulgare [Kotake 2004, Wahl 2017]
- 45 °C (UDP-glucose-synthesising activity); Arabidopsis thaliana [Kotake 2007]
- 45 °C (purified recombinant enzyme); Arabidopsis thaliana [Zang 2019]
- 86 °C; Thermus caldophilus [Kim 1999]

Temperature range:
- 30-42 °C (highly active between); Trypanosoma cruzi [Yang 2010]
- 35-60 °C (50% of maximal activity within this range); Hordeum vulgare subsp. vulgare [Wahl 2017]
- 65-95 °C (65°C: about 60% of maximal activity, 95°C: 90% of maximal activity); Thermus caldophilus [Kim 1999]

pI:
- 5.82 (calculated); Pisum sativum [Kotake 2004]
- 6.1 (theoretical); Arabidopsis thaliana [Kotake 2007]
- 6.44 (sequence calculation); Hordeum vulgare subsp. vulgare [Wahl 2017]

pH stability:
- 6.5-8 (80% loss of activity below pH 5.0); Pisum sativum [Kotake 2004]

Thermal stability:
- loss of activity of more than 99% at 55°C; Pisum sativum [Kotake 2004]
- 37 °C (purified recombinant His-taged enzyme, residual activity of HvUSP after 88 h is 46%); Hordeum vulgare subsp. vulgare [Wahl 2017]
- 55 °C (loss of UDP-glucose-synthesising activity); Arabidopsis thaliana [Kotake 2007]
- 95 °C (half-life: 30 min); Thermus caldophilus [Kim 1999]

Stability:
- USP2 is not product of proteolytic cleavage of USP1; Arabidopsis thaliana [Gronwald 2008]

Storage:
- -80°C, flash-frozen in liquid nitrogen, several months; Trypanosoma cruzi [Yang 2010]
- 4°C, purified recombinant His-taged enzyme, HvUSP shows a high storage stability over 31 days; Hordeum vulgare subsp. vulgare [Wahl 2017]

Crystal structure:
- crystal structures of a USP in the APO-, UTP-, and UDP-sugar-bound forms is presented. The overall structure of the enzyme exhibits a significant structural homology to other nucleotidyldiphosphate-glucose pyrophosphorylases. The broad substrate specificity is strongly correlated with the flexibility of the SB-loop and, in contrast to UDP-glucose pyrophosphorylase of Leishmania major, the spacious sugar binding cavity as well as the multiple conformations observed for the residues involved in sugar moiety binding; Leishmania major [Dickmanns 2011]

Cloning:
- constitutively expressed in Pichia pastoris; Arabidopsis thaliana [Zang 2019]
- expressed as a His-tagged fusion protein; Leishmania major [Dickmanns 2011]
- expressed in Escherichia coli; Cucumis melo [Dai 2006]
- expressed in Escherichia coli as a His-tagged fusion protein; Leishmania major, Trypanosoma cruzi [Damerow 2010, Yang 2010]
- expressed in Escherichia coli BL21(DE3) cells; Bifidobacterium longum [Muthana 2012]
- expression in Agrobacterium tumefaciens; Arabidopsis thaliana [Siddique 2009]
- expression in Escherichia coli; Pisum sativum, Glycine max, Giardia intestinalis, Populus deltoides [Ohashi 2006, Litterer 2006, Ebrecht 2015, Kim 2013]
- from cDNA generated from total RNA from 2-week-old seedlings in pGEM T-Easy for amplification and in pET32a for inducible expression with N-terminal thioredoxin- and His-tag in Escherichia coli BL21(DE3) and in pBI121 for generation of transgenic plants via Agrobacterium tumefaciens; Arabidopsis thaliana [Kotake 2007]
- gene hvusp, identified due to a BLAST search using the gene psusp from Pisum sativum as template, recombinant expression of C-terminally His-tagged enzyme best in Escherichia coli strain T7 Express, several Escherichia coli strains are tested; Hordeum vulgare subsp. vulgare [Wahl 2017]
- gene TcSloppy, DNA and amino acid sequence determination and analysis, phylogenetic analysis and sequence comparisons, expression of His-tagged enzyme in Escherichia coli strain BL21(DE3)pLysS; Trypanosoma cruzi [Yang 2010]
- gene USP, functional UDP-sugar diphosphorylase from Arabidopsis thaliana is constitutively expressed in Pichia pastoris strain SMD1168H and secreted into the extracellular medium using the secretion signal from Saccharomyces cerevisiae alpha-factor prepro-peptide; Arabidopsis thaliana [Zang 2019]
- gene USP, recombinant expression of His6-biotin-tagged enzyme in Escherichia coli strain BL21(DE3); Leishmania major [Prakash 2019]
- His-tagged thioredoxin fusion protein expressed in Escherichia coli BL21gold strain; Pisum sativum [Kotake 2004]
- into the vector pET22b for expression in Escherichia coli BL21DE3 cells; Leishmania major [Damerow 2010]

References:
[Ohashi 2006] Ohashi, T.; Cramer, N.; Ishimizu, T.; Hase, S. Preparation of UDP-galacturonic acid using UDP-sugar pyrophosphorylase (2006), Anal. Biochem., 352, 182-187.
[Kim 1999] Kim, J.S.; Koh, S.; Shin, H.J.; Lee, D.S.; Lee, S.Y. Biochemical characterization of a UDP-sugar pyrophosphorylase from Thermus caldophilus GK24 (1999), Biotechnol. Appl. Biochem., 29, 11-17.
[Kotake 2004] Kotake, T.; Yamaguchi, D.; Ohzono, H.; Hojo, S.; Kaneko, S.; Ishida, H.K.; Tsumuraya, Y. UDP-sugar pyrophosphorylase with broad substrate specificity toward various monosaccharide 1-phosphates from pea sprouts (2004), J. Biol. Chem., 279, 45728-45736.
[Litterer 2006] Litterer, L.A.; Plaisance, K.L.; Schnurr, J.A.; Storey, K.K.; Jung, H.J.G.; Gronwald, J.W.; Somers, D.A. Biosynthesis of UDP-glucuronic acid in developing soybean embryos: Possible role of UDP-sugar pyrophosphorylase (2006), Physiol. Plant., 128, 200-211.
[Schnurr 2006] Schnurr, J.A.; Storey, K.K.; Jung, H.J.; Somers, D.A.; Gronwald, J.W. UDP-sugar pyrophosphorylase is essential for pollen development in Arabidopsis (2006), Planta, 224, 520-532.
[Dai 2006] Dai, N.; Petreikov, M.; Portnoy, V.; Katzir, N.; Pharr, D.M.; Schaffer, A.A. Cloning and expression analysis of a UDP-galactose/glucose pyrophosphorylase from melon fruit provides evidence for the major metabolic pathway of galactose metabolism in raffinose oligosaccharide metabolizing plants (2006), Plant Physiol., 142, 294-304.
[Kotake 2007] Kotake, T.; Hojo, S.; Yamaguchi, D.; Aohara, T.; Konishi, T.; Tsumuraya, Y. Properties and physiological functions of UDP-sugar pyrophosphorylase in Arabidopsis (2007), Biosci. Biotechnol. Biochem., 71, 761-771.
[Gronwald 2008] Gronwald, J.W.; Miller, S.S.; Vance, C.P. Arabidopsis UDP-sugar pyrophosphorylase: Evidence for two isoforms (2008), Plant Physiol. Biochem., 46, 1101-1105.
[Siddique 2009] Siddique, S.; Endres, S.; Atkins, J.M.; Szakasits, D.; Wieczorek, K.; Hofmann, J.; Blaukopf, C.; Urwin, P.E.; Tenhaken, R.; Grundler, F.M.; Kreil, D.P.; Bohlmann, H. Myo-inositol oxygenase genes are involved in the development of syncytia induced by Heterodera schachtii in Arabidopsis roots (2009), New Phytol., 184, 457-472.
[Damerow 2010] Damerow, S.; Lamerz, A.C.; Haselhorst, T.; Fuehring, J.; Zarnovican, P.; von Itzstein, M.; Routier, F.H. Leishmania UDP-sugar pyrophosphorylase: the missing link in galactose salvage? (2010), J. Biol. Chem., 285, 878-887.
[Muthana 2012] Muthana, M.M.; Qu, J.; Li, Y.; Zhang, L.; Yu, H.; Ding, L.; Malekan, H.; Chen, X. Efficient one-pot multienzyme synthesis of UDP-sugars using a promiscuous UDP-sugar pyrophosphorylase from Bifidobacterium longum (BLUSP) (2012), Chem. Commun. (Camb. ), 48, 2728-2730.
[Yang 2010] Yang, T.; Bar-Peled, M. Identification of a novel UDP-sugar pyrophosphorylase with a broad substrate specificity in Trypanosoma cruzi (2010), Biochem. J., 429, 533-543.
[Dickmanns 2011] Dickmanns, A.; Damerow, S.; Neumann, P.; Schulz, E.C.; Lamerz, A.C.; Routier, F.H.; Ficner, R. Structural basis for the broad substrate range of the UDP-sugar pyrophosphorylase from Leishmania major (2011), J. Mol. Biol., 405, 461-478.
[Geserick 2013a] Geserick, C.; Tenhaken, R. UDP-sugar pyrophosphorylase is essential for arabinose and xylose recycling, and is required during vegetative and reproductive growth in Arabidopsis (2013), Plant J., 74, 239-247.
[Ebrecht 2015] Ebrecht, A.C.; Asencion Diez, M.D.; Piattoni, C.V.; Guerrero, S.A.; Iglesias, A.A. The UDP-glucose pyrophosphorylase from Giardia lamblia is redox regulated and exhibits promiscuity to use galactose-1-phosphate (2015), Biochim. Biophys. Acta, 1850, 88-96.
[Liu 2013] Liu, J.; Zou, Y.; Guan, W.; Zhai, Y.; Xue, M.; Jin, L.; Zhao, X.; Dong, J.; Wang, W.; Shen, J.; Wang, P.G.; Chen, M. Biosynthesis of nucleotide sugars by a promiscuous UDP-sugar pyrophosphorylase from Arabidopsis thaliana (AtUSP) (2013), Bioorg. Med. Chem. Lett., 23, 3764-3768.
[Kim 2013] Kim, B.; Ahn, J. Characterization of uridine diphosphate-sugar pyrophosphorylase from Populus deltoids (2013), J. Korean Soc. Appl. Biol. Chem., 56, 525-531.
[Geserick 2013b] Geserick, C.; Tenhaken, R. UDP-sugar pyrophosphorylase controls the activity of proceeding sugar-1-kinases enzymes (2013), Plant Signal. Behav., 8, e25478.
[Zang 2019] Zang, L.; Du, R.; Zang, H.; Wang, F.; Sheng, J. Production of Arabidopsis thaliana UDP-sugar pyrophosphorylase by Pichia pastoris and its application in efficient UDP-Glucose and UDP-glucuronic acid synthesis (2019), Appl. Biochem. Microbiol., 55, 631-638 .
[Wahl 2017] Wahl, C.; Spiertz, M.; Elling, L. Characterization of a new UDP-sugar pyrophosphorylase from Hordeum vulgare (barley) (2017), J. Biotechnol., 258, 51-55 .
[Prakash 2019] Prakash, O.; Fuehring, J.; Post, J.; Shepherd, S.M.; Eadsforth, T.C.; Gray, D.; Fedorov, R.; Routier, F.H. Identification of Leishmania major UDP-sugar pyrophosphorylase inhibitors using biosensor-based small molecule fragment library screening (2019), Molecules, 24, 996 .